Pathway figure: Possible apoptotic pathway induced by photoactivated ZnPcSmix in MCTSs 24 h post PDT
Paper: Modes of Cell Death Induced by Photodynamic Therapy Using Zinc Phthalocyanine in Lung Cancer Cells Grown as a Monolayer and Three-Dimensional Multicellular Spheroids. Sello L. Manoto, et al. Molecules. 2017 May;22(5):791. PMC6154333, Figure 3
Possible Homo sapiens genes, matched automatically to the figure's text: BNIP3, BAX, ENDOG

Caption: Possible apoptotic pathway induced by photoactivated ZnPcSmix in MCTSs 24 h post PDT. BNIP3 induces apoptosis by dimerization and inserting into the mitochondria. In the mitochondria, BNIP3 can interact with BAX resulting in the permeabilization of the mitochondrial outer membrane which may directly cause apoptosis. Alternatively, permeabilization of the membrane may result in the release of cyt c which activates caspases. However, in this study, gene expression profiling revealed downregulation of caspases, therefore apoptosis was independent of caspases.
